Variant: ATG7 mutation
KEGG variant 10533v1, Homo sapiens
Type: Loss of function
Gene: ATG7  autophagy related 7

## Variations
mutations; OmimVar: 608760

## Networks
Autophagy (nt06532)

## Diseases
Autosomal recessive spinocerebellar ataxias (H01891)

## References
Khandia R et al. A Comprehensive Review of Autophagy and Its Various Roles in Infectious, Non-Infectious, and Lifestyle Diseases: Current Knowledge and Prospects for  Disease Prevention, Novel Drug Design, and Therapy. Cells 8:cells8070674 (2019) doi:10.3390/cells8070674
Collier JJ et al. Developmental Consequences of Defective ATG7-Mediated Autophagy in Humans. N Engl J Med 384:2406-2417 (2021) doi:10.1056/NEJMoa1915722
